Possible Homo sapiens genes, matched automatically to the figure's text: MYD88, TRAF6, IRAK1, NLRP12, TRAF3, RELB

Paper: PMC8584118
Pathway figure: Nod-like Receptors: Critical Intracellular Sensors for Host Protection and Cell Death in Microbial and Parasitic Infections
